Possible Homo sapiens genes, matched automatically to the figure's text: MYC, FAS, FASN, HIF1A, SETD2, ARNT, CRABP1, CRABP2, FABP1, FABP12, FABP2, FABP3, FABP4, FABP5, FABP6, FABP7, FABP9, PMP2, RBP1, RBP2, RBP5, RBP7, PPARA, RXRA, RXRB, RXRG, SLC2A3, CCND1, CPT1C, INTU, CPT1A, SRC, FGR, FYN, YES1, HMGCS2, ODC1, SLC25A21, CASP1, CASP2, CASP4, CASP5, CASP6, CASP8, CASP9, CASP10, CASP12, CASP14, CASP3, CASP7, KLF2, DOCK3, PEBP1, PKD1, MED1, PPBP, NR1D1, SLC2A1

Caption: Schematic representation of PPARs-dependent oncogenic metabolic pathways highlighted in this review. The representation concerns the metabolic mechanisms that are activated/inhibited in tumor cells under the transcriptional control of PPARs. These hypotheses of molecular mechanisms are based on evidence obtained by different cancer types. For each PPAR isotype, the specific activated/inhibited metabolic pathways are reported together with some of the PPARs’ target genes. (A) Hypoxia-inducible factor-1 (HIF-1) can active PPARα, which in turn activates the transcription of specific genes resulting in high glycolysis, high glycogen storage, and high proliferation rate (glucose transporter 3 (GLUT3), c-Myc, and cyclin D1). However, PPARα activation is also related to the induction of fatty acid oxidation (FAO) by upregulation of carnitine palmitoyltransferase 1 (CPT1). In addition, PPARα induces fatty acid synthesis by upregulation of fatty acid synthase (FAS) enzymes. It is noteworthy that mitochondrial 3-hydroxy-3-methylglutaryl-CoA synthase (HMGCS2) is upregulated by PPARα; besides, HMGCS2 can form a heterodimeric complex with PPARα to induce Src expression. The phosphorylation of Src triggers the mevalonate (MVA) pathway, resulting in high levels of cholesterol (CHOL). Lipid components and cholesterol are useful for membrane synthesis, and their large amounts are confined in lipid droplets. Extracellular lipids and some intracellular lipids (from lipid droplets) can be PPARα ligands; they are delivered to the nucleus by fatty acid binding protein (FABP). (B) PPARγ transcriptional activity activates some proteins related to fatty acid synthesis, such as FAS, c-Myc, PBP (PPARγ-binding protein), NR1D1 (nuclear receptor subfamily 1, group D, number 1), and ODC1 (ornithine decarboxylase 1). ODC1 is able to inhibit krüppel-like factor 2 (KLF2), which in turn is unable to inhibit PPARγ. Other PPARγ-dependent mechanisms are able to reduce palmitate toxicity by confining it into lipid droplets. Moreover, PPARγ 41 kDa fragment, which is derived from caspase 1 cleavage, is able to inhibit FAO. (C) PPARβ/δ stimulates glycolysis by the overexpression of GLUT1, angiopoietin-like 4 (ANGPTL4), phosphoinositide-dependent protein kinase 1 (PDPK1), and PI3K/Akt; likewise, PDPK1 and PI3K/Akt can activate PPARβ/δ expression. Fatty acid synthesis and FAO are activated by PPARβ/δ transcriptional activity on FAS and SLC1A5 (solute carrier 1 A5) genes. SLC1A5 is linked to the uptake of amino acids; thus, anaplerosis is also positively affected by PPARβ/δ. Anaplerosis also supports FAO. Interesting, PPARβ/δ upregulates cytokines expression; for example, interleukin 8 (IL8) and cytokines in concert with PPARβ/δ induce STAT3 overexpression. The MVA pathway is a downstream process triggered by STAT3. The thin black continuous lines with arrows indicate upregulation events. The thick black continuous lines with arrows indicate a stimulation of the metabolic pathway. The thin blue continuous lines with bars indicate inhibition events. The thick blue continuous lines with bars indicate the inhibition of a metabolic pathway. The HIF-1-mediated upregulation of PPARs is represented by a grey dash dot and arrow at the end, while FABP-mediated ligand-dependent activation of PPARs is represented by a gold dash dot and arrow at the end.
Paper: The Involvement of PPARs in the Peculiar Energetic Metabolism of Tumor Cells. Andrea Antonosante, et al. Int J Mol Sci. 2018 Jul;19(7):1907. PMC6073339, F1a
Pathway figure: Involvement of PPARs in the Peculiar Energetic Metabolism of Tumor Cells
